Riboflavin metabolism (pathway)

ModelSEED model template for Gram-positive bacteria, version 7. Each reaction is followed by the functional roles that bring it into a model.

3 H2O + GTP => PPi + Formate + 3 H+ + 2,5-Diamino-6-(5'-phosphoribosylamino)-4-pyrimidineone (rxn00300; conditional)
  requires: GTP cyclohydrolase II (EC 3.5.4.25)
H2O + H+ + 2,5-Diamino-6-(5'-phosphoribosylamino)-4-pyrimidineone => NH3 + 5-Amino-6--5-phosphoribosylaminouracil (rxn02475; conditional)
  requires: Diaminohydroxyphosphoribosylaminopyrimidine deaminase (EC 3.5.4.26)
NADP + 5-Amino-6--5-phosphoribitylaminouracil <=> NADPH + H+ + 5-Amino-6--5-phosphoribosylaminouracil (rxn02474; conditional)
  requires: 5-amino-6-(5-phosphoribosylamino)uracil reductase (EC 1.1.1.193) OR 5-amino-6-(5-phosphoribosylamino)uracil reductase (EC 1.1.1.193), divergent
O2 + 2 Quinol => 2 H2O + 2 Chinone (rxn01699; conditional)
NADH + FMN + 2 H+ => NAD + FMNH2 (rxn03974; conditional)
  requires: FMN reductase (EC 1.5.1.29) OR FMN reductase [NAD(P)H] (EC 1.5.1.39)
ATP + FMN => PPi + FAD (rxn00122; conditional)
  requires: FMN adenylyltransferase (EC 2.7.7.2) OR FMN adenylyltransferase, type 3 archaeal (EC 2.7.7.2)
H2O + FAD <=> AMP + FMN + 2 H+ (rxn00121; conditional)
  requires: FAD pyrophosphatase (EC 3.6.1.18) OR FAD diphosphatase (EC 3.6.1.18)
H2O + FMN => Phosphate + Riboflavin (rxn00391; conditional)
ATP + Riboflavin <=> ADP + FMN + H+ (rxn00392; conditional)
  requires: Riboflavin kinase (EC 2.7.1.26)
NADPH + FMN + 2 H+ => NADP + FMNH2 (rxn03975; conditional)
  requires: FMN reductase (NADPH) (EC 1.5.1.38)
CTP + Riboflavin => FMN + H+ + CDP (rxn14039; conditional)
  requires: CTP-dependent archaeal riboflavin kinase (EC 2.7.1.161)
H2O + 5-Amino-6--5-phosphoribitylaminouracil => Phosphate + 4--1-D-Ribitylamino-5-aminouracil (rxn05039; conditional)
  requires: Uncharacterized putative hydrolase YigB AND 5-Amino-6-(5'-phosphoribitylamino)uracil phosphatase AND Protein ybjI AND Phosphatase YcsE AND 5-amino-6-(5-phospho-D-ribitylamino)uracil phosphatase YbjI
4--1-D-Ribitylamino-5-aminouracil + 3-4-dihydroxy-2-butanone4-phosphate => 2 H2O + Phosphate + H+ + 6-7-Dimethyl-8--1-D-ribityllumazine (rxn03080; conditional)
  requires: 6,7-dimethyl-8-ribityllumazine synthase (EC 2.5.1.78)
H+ + 2 6-7-Dimethyl-8--1-D-ribityllumazine => Riboflavin + 4--1-D-Ribitylamino-5-aminouracil (rxn00048; conditional)
  requires: Riboflavin synthase eubacterial/eukaryotic (EC 2.5.1.9) OR Riboflavin synthase archaeal (EC 2.5.1.9)
H2O + H+ + Riboflavin <=> Ribitol + Lumichrome (rxn01271; conditional)
D-Ribulose5-phosphate => Formate + H+ + 3-4-dihydroxy-2-butanone4-phosphate (rxn05040; conditional)
  requires: 3,4-dihydroxy-2-butanone 4-phosphate synthase (EC 4.1.99.12)
3 H2O + GTP => 2 Phosphate + 2 H+ + 2-Amino-5-formylamino-6-(5-phosphoribosylamino)pyrimidin-4(3H)-one (rxn05058; conditional)
  requires: GTP cyclohydrolase III (EC 3.5.4.29)
H2O + 2-Amino-5-formylamino-6-(5-phosphoribosylamino)pyrimidin-4(3H)-one <=> Formate + 2 H+ + 2,5-Diamino-6-(5'-phosphoribosylamino)-4-pyrimidineone (rxn16215; conditional)
  requires: 2-amino-5-formylamino-6-ribosylaminopyrimidin-4(3H)-one 5'-monophosphate deformylase (EC 3.5.1.102)
NADH + H+ + 2,5-Diamino-6-(5'-phosphoribosylamino)-4-pyrimidineone <=> NAD + 2,5-diamino-6-ribitylamino-4(3H)-pyrimidinone 5'-phosphate (rxn10504; conditional)
  requires: 2,5-diamino-6-ribosylamino-pyrimidinone 5-phosphate reductase (EC 1.1.1.302) homolog OR 2,5-diamino-6-ribosylamino-pyrimidinone 5-phosphate reductase, fungal/archaeal (EC 1.1.1.302) / 2,5-diamino-6-ribitylamino-pyrimidinone 5-phosphate deaminase, fungal (EC 3.5.4.-) OR 2,5-diamino-6-ribosylamino-pyrimidinone 5-phosphate reductase, fungal/archaeal (EC 1.1.1.302)
H2O + H+ + 2,5-diamino-6-ribitylamino-4(3H)-pyrimidinone 5'-phosphate => NH3 + 5-Amino-6--5-phosphoribitylaminouracil (rxn10506; conditional)
  requires: Diaminohydroxyphosphoribosylaminopyrimidine deaminase (EC 3.5.4.26)
NADPH + FAD + 2 H+ <=> NADP + FADH2 (rxn08459; conditional)